Forasartan Action Pathway
Source: PathBank, through Pathway Commons. Organism: Homo sapiens.
The pairs below are inferred automatically from reactions and complexes. Any citations are for those, not for the pair itself.

Binary relations derived from the pathway's reactions:
- REN catalyses a step that precedes the step catalysed by ACE.
- Angiotensin I is consumed under control of ACE.
- Angiotensin I is used to produce Ile(5)-angiotensin II.
- ACE controls production of Ile(5)-angiotensin II.
- REN controls production of Angiotensin I.

Genes (2): ACE, REN
Small molecules (2): Angiotensin I; Ile(5)-angiotensin II